NUP35 (nucleoporin 35kDa)
Signalling relations curated in SPIKE. Organism: Homo sapiens.

Member of: Nuclear Pore Complex (NPC) (complex)